Fatty acid biosynthesis in Shouchella clausii (strain KSM-K16) (Alkalihalobacillus clausii)

Class: Lipid metabolism

Member: Acyl carrier protein, gene acpP (ABC2300), UniProt Q5WFM5
  Location: Cytoplasm
  Function: Carrier of the growing fatty acid chain in fatty acid biosynthesis.
  Evidence for the pathway: by sequence model
